tyrosyl-tetrahydroisoquinolinecarbonyl-psi(methylamino)phenylalanyl-phenylalanine
organism not stated, Comparative Toxicogenomics Database, MeSH C092721

Interactions in context:
- tyrosyl-tetrahydroisoquinolinecarbonyl-psi(methylamino)phenylalanyl-phenylalanine inhibits the reaction [Enkephalin, Ala(2)-MePhe(4)-Gly(5)- results in increased activity of [OPRD1 protein binds to OPRM1 protein]] (PMID 23818586)
